MNXR193031: reaction in the MetaNetX namespace

Reaction: (7R,8S)-8-amino-7-(carboxyamino)nonanoate + NAD(P)H + (S)-2-amino-6-oxohexanoate residue = a [protein]-N6-[(2S,3R)-2-amino-8-carboxyoctan-3-yl]-L-lysine + NAD(P) + CO2 + H2O
Not balanced or not checked.

The same reaction in each source database:
- MetaCyc RXN-21309: a [protein]-N6-[(2S,3R)-2-amino-8-carboxyoctan-3-yl]-L-lysine + CO2 + H2O + NAD(P)+ => (7R,8S)-8-amino-7-(carboxyamino)nonanoate + a [protein]-(S)-2-amino-6-oxohexanoate + 2 H+ + NAD(P)H
